MNXR115556: P-type phospholipid transporter

Reaction: H(+) [side 1] + ADP [side 1] + Phospholipid [side 1] + phosphate [side 1] = ATP [side 1] + Phospholipid [side 2] + H2O [side 1]
Mass and charge balanced. Transport between compartments.
EC numbers: 7.6.2.1 (P-type phospholipid transporter)

The same reaction in each source database:
- MetaCyc 3.6.3.1-RXN: a phospholipid [outside] + ATP [inside] + H2O [inside] => a phospholipid [inside] + ADP [inside] + phosphate [inside] + H+ [inside]
